Reaction pattern (SMIRKS) and its reactant and product patterns
[#6;a:1]-[#8:2][P:4]([#7,#8:6])(=[S:8])[#8:7]-[#6:5]
[#6;a:1]-[#8:2].[#6:5]-[#8:7][P:4]([#8])([#7,#8:6])=[S:8]

Rule Aromatic thiophosphate + Aromatic amidothiophosphate > Hydroxyaromatic derivative + Thiophosphate derivative + Hydroxyaromatic derivative + Amidothiophospate: [#6;a:1]-[#8:2][P:4]([#7,#8:6])(=[S:8])[#8:7]-[#6:5]>>[#6;a:1]-[#8:2].[#6:5]-[#8:7][P:4]([#8])([#7,#8:6])=[S:8]